Candidate Homo sapiens genes, from OCR of the figure and alias matching: C3, CP, C5, C6, C7

Caption: Complement activating and terminal pathways. (A) The classical pathway (CP) of complement activation. The CP is initiated by the binding of the C1 complex (C1q, C1r, and C1s) to bound antibody. C1r activates C1s which first cleaves C4 and then cleaves C2 leading to the formation of the CP C3 convertase (C4bC2a). The C3 convertase subsequently cleaves C3 leading to the formation of the C5 convertase (C4bC2aC3b) and the release of the anaphylatoxin C3a. The C5 convertase then cleaves C5 into C5a and C5b. C5a is the most powerful of the anaphylatoxins and C5b is the first component of the terminal pathway of complement. (B) The lectin pathway (LP) of complement activation. The LP is initiated by binding of the complex of mannose-binding lectin (MBL) and the serine proteases mannose-binding lectin associated proteases 1 and 2 (MASP-1 and MASP-2) to mannose groups on the surface of invading pathogens. Next, MASP-1 activates MASP-2 which acts like C1s in the classical pathway and lead to the formation of the C3 convertase. The remaining steps are the same as in the CP. (C) The alternative pathway of complement activation. The alternative pathway is initiated by the spontaneous hydrolysis of C3 and to form C3(H2O). Then C3(H2O) in the fluid phase binds factor B (FB), which is subsequently cleaved by factor D (FD). The fluid phase C3 convertase C3(H2O)Bb is formed, and it is this that cleaves C3 to C3a and C3b (Green dashed arrow). The C3 convertase cleaves C3 releasing more C3a and resulting in the formation of the alternative pathway C5 convertase (C3bBbC3b). (D) The terminal pathway of complement. All three pathways of complement activation converge in the terminal pathway. The terminal pathway begins when C5 is cleaved into C5a and C5b by C5 convertase. C5a is the most powerful of the anaphylatoxins and C5b binds to C6. C7 then binds to the C5bC6 complex and the newly formed C5bC6C7 complex inserts into the target membrane. C8 subsequently binds to the C5bC6C7 complex and creates a small pore in the target membrane. The final step in the terminal pathway is the binding of C9 molecules (up to 18) to the C5bC6C7C8 complex forming the membrane attack complex. The blue arrows indicate the regulation processes
Paper: The Pleiotropic Effect of Complement C5a-C5aR1 Pathway in Diseases: From Immune Regulation to Targeted Therapy. Baohong Xu, et al. Int J Mol Sci. 2025 Dec;26(23). PMC12691729, F1
Pathway figure: Complement activating and terminal pathways
